Glycerolipid metabolism in Yarrowia lipolytica CLIB122
Subsystem of OptFlux repository model iYali4, a genome-scale metabolic model of Yarrowia lipolytica CLIB122. It holds 19 reactions and 26 genes.

- acyl-CoA + glycerol 3-phosphate_C3H9O6P -> coenzyme A_C21H36N7O16P3S + 1-acyl-sn-glycerol 3-phosphate in the lipid particle. glycerol-3-phosphate/dihydroxyacetone phosphate acyltransferase (EC 2.3.1.15), encoded by YALI0C00209g.
- acyl-CoA + diglyceride <-> coenzyme A_C21H36N7O16P3S + triglyceride in the lipid particle. diacylglycerol acyltransferase (EC 2.3.1.20), encoded by YALI0E32769g.
- H2O_H2O + triglyceride -> H+_p+1 + fatty acid + diglyceride in the lipid particle. triacylglycerol lipase (EC 3.1.1.3), encoded by YALI0D17534g or YALI0F10010g.
- H2O_H2O + diglyceride -> H+_p+1 + fatty acid + 1-monoglyceride in the lipid particle. DAG lipase, lipid particle, encoded by YALI0D16379g.
- H2O_H2O + 1-monoglyceride -> H+_p+1 + glycerol_C3H8O3 + fatty acid in the lipid particle. MAG lipase, encoded by YALI0C14520g.
- H2O_H2O + 1,2-diacylglycerol 3-diphosphate -> H+_p+1 + phosphate_H3O4P + phosphatidate in the vacuolar membrane. DGPP phosphatase, encoded by YALI0B14531g.
- H2O_H2O + phosphatidate -> phosphate_H3O4P + diglyceride in the vacuolar membrane. diacylglycerol pyrophosphate phosphatase (EC 3.1.3.4), encoded by YALI0B14531g.
- H2O_H2O + diglyceride -> H+_p+1 + 1-monoglyceride + fatty acid in the mitochondrion. DAG lipase, mitochondrion, encoded by YALI0E31515g.
- phosphatidate + H2O_H2O -> phosphate_H3O4P + diglyceride in the endoplasmic reticulum membrane. diacylglycerol pyrophosphate phosphatase (EC 3.1.3.4), encoded by YALI0D27016g.
- phosphatidylcholine_C10H18NO8PR2 + diglyceride <-> triglyceride + 1-acylglycerophosphocholine_C9H20NO7PR in the endoplasmic reticulum membrane. PC diacylglycerol acyltransferase (EC 2.3.1.158), encoded by YALI0E16797g.
- acyl-CoA + diglyceride <-> coenzyme A_C21H36N7O16P3S + triglyceride in the endoplasmic reticulum membrane. diacylglycerol acyltransferase (EC 2.3.1.20), encoded by YALI0E32769g. Closed in the default model.
- H2O_H2O + phosphatidate -> phosphate_H3O4P + diglyceride in the Golgi membrane. diacylglycerol pyrophosphate phosphatase (EC 3.1.3.4), encoded by YALI0B14531g. Closed in the default model.
- H2O_H2O + tributyrin -> butyrate + dibutyrin in the extracellular. extracellular tributyrin hydrolysis (EC 3.1.1.3), encoded by YALI0A20350g.
- H2O_H2O + dibutyrin -> butyrate + monobutyrate in the extracellular. extracellular dibutyrin hydrolysis (EC 3.1.1.34), encoded by YALI0A20350g.
- H2O_H2O + monobutyrate -> glycerol_C3H8O3 + butyrate in the extracellular. extracellular monobutyrate hydrolysis, encoded by YALI0D19184g and YALI0B09361g.
- H+_p+1 + NADPH_C21H30N7O17P3 + D-glyceraldehyde_C3H6O3 -> NADP(+)_C21H28N7O17P3 + glycerol_C3H8O3 in the cytoplasm. alcohol dehydrogenase (glycerol, NADP) (EC 1.2.1.3), encoded by YALI0A15906g or YALI0B07117g or YALI0B21780g or YALI0C09119g or YALI0C13508g or YALI0D04092g or YALI0E18348g or YALI0F06974g or YALI0F18590g or YALI0D07634g.
- NADP(+)_C21H28N7O17P3 + glycerol_C3H8O3 -> H+_p+1 + NADPH_C21H30N7O17P3 + glycerone_C3H6O3 in the cytoplasm. glycerol dehydrogenase (NADP-dependent), encoded by YALI0A15906g or YALI0B07117g or YALI0B21780g or YALI0C09119g or YALI0C13508g or YALI0D04092g or YALI0E18348g or YALI0F06974g or YALI0F18590g.
- ATP_C10H16N5O13P3 + glycerone_C3H6O3 -> H+_p+1 + ADP_C10H15N5O10P2 + dihydroxyacetone phosphate_C3H5O6P in the cytoplasm. dihydroxyacetone kinase (EC 2.7.1.29), encoded by YALI0F09273g or YALI0E20691g.
- ATP_C10H16N5O13P3 + glycerol_C3H8O3 -> H+_p+1 + ADP_C10H15N5O10P2 + glycerol 3-phosphate_C3H9O6P in the cytoplasm. glycerol kinase (EC 2.7.1.30), encoded by YALI0F00484g.

Genes: YALI0A15906g, YALI0B07117g, YALI0B21780g, YALI0C09119g, YALI0C13508g, YALI0D04092g, YALI0E18348g, YALI0F06974g, YALI0F18590g, YALI0D07634g, YALI0F09273g, YALI0E20691g, YALI0F00484g, YALI0C00209g, YALI0D17534g, YALI0F10010g, YALI0E16797g, YALI0B14531g, YALI0D16379g, YALI0E31515g, YALI0C14520g, YALI0E32769g, YALI0D27016g, YALI0A20350g, YALI0D19184g, YALI0B09361g